CDK1 (part 1 of 3)
Organism: Homo sapiens
Modification: phosphorylation
Protein name: Cyclin-dependent kinase 1

Substrates and sites (the sources may list a subunit or partner of the modifying enzyme):
1. AAK1: Thr389 [HPRD, KEA, PhosphoSite, phosphoELM; PMID 18691976]
2. ABI1: Ser216 [PhosphoSite, REACH, SIGNOR, Sparser; PMID 21900237, 23354023]
3. ABL1: Ser569 [HPRD, KEA; PMID 18452278, 18669648, 18691976, 19651622, 2183353, 17081983]; Ser588 [HPRD, KEA, PhosphoSite, phosphoELM; PMID 18452278, 18669648, 18691976, 19651622, 2183353, 17081983]
4. ADD1: Ser12 [HPRD, KEA, PhosphoSite, REACH, RLIMS-P, Sparser, phosphoELM; PMID 17570479, 24379415, 28476036]; Ser355 [HPRD, PhosphoSite, REACH, Sparser, phosphoELM; PMID 24379415]
5. AHNAK: Ser5763 [HPRD, PhosphoSite, phosphoELM]
6. AJUBA: Ser119 [PhosphoSite, REACH, Sparser; PMID 28126323]; Ser175 [PhosphoSite, REACH, Sparser; PMID 28126323]
7. AKAP12: Thr618 [PhosphoSite]; Thr767 [PhosphoSite, REACH, SIGNOR, Sparser; PMID 23063527, 23787043, 24239028, 30414309]
8. AKT1: Thr308 [PhosphoSite]; Ser473 [PhosphoSite]
9. AMBRA1: Thr1238 [SIGNOR; PMID 37584777]; Ser1252 [SIGNOR; PMID 37584777]
10. AMPH: Ser272 [HPRD, KEA, PhosphoSite, SIGNOR, phosphoELM; PMID 11113134]; Ser276 [HPRD, KEA, PhosphoSite, SIGNOR, phosphoELM; PMID 11113134]; Ser285 [HPRD, KEA, PhosphoSite, SIGNOR, phosphoELM; PMID 11113134, 17570479]
11. ANAPC1: Thr291 [HPRD, KEA, PhosphoSite, phosphoELM; PMID 14657031]; Ser355 [HPRD, KEA, PhosphoSite, SIGNOR, phosphoELM; PMID 14657031]; Ser364 [KEA; PMID 14657031]; Ser373 [KEA, PhosphoSite, phosphoELM; PMID 14657031]; Ser377 [HPRD, KEA, PhosphoSite, phosphoELM; PMID 14657031, 17570479]; Thr530 [HPRD, KEA, PhosphoSite, phosphoELM; PMID 14657031]; Thr537 [KEA, PhosphoSite, phosphoELM; PMID 14657031, 17570479]; Ser547 [HPRD, KEA, PhosphoSite, phosphoELM; PMID 14657031]; Ser555 [HPRD, KEA, PhosphoSite, phosphoELM; PMID 14657031]; Ser688 [HPRD, KEA, PhosphoSite, phosphoELM; PMID 14657031, 15302935, 16565220]; Thr701 [HPRD, KEA, PhosphoSite, phosphoELM; PMID 14657031]
12. ANAPC4: Ser779 [HPRD, KEA, PhosphoSite, phosphoELM; PMID 14657031]
13. APLP2: Thr736 [HPRD, KEA, PhosphoSite, SIGNOR, phosphoELM; PMID 9109675, 14970211]
14. APP: Thr743 [HPRD, PhosphoSite, REACH, Sparser, phosphoELM; PMID 22112898, 31892243, 8131745]
15. AR: Ser83 [HPRD, PhosphoSite, REACH, RLIMS-P, SIGNOR, Sparser, phosphoELM; PMID 17043241, 21782001, 21799006, 21820033, 22275373, 23321516, 24424504, 24480624, 25691442, 25704883, 25950519, 27450452, 28062857, 28415597, 32579110, 33869982, 33932081, 33994848]; Ser310 [PhosphoSite, REACH, RLIMS-P, Sparser; PMID 25691442, 26573794, 28062857, 32579110]; Ser516 [PhosphoSite, REACH, RLIMS-P, Sparser; PMID 23321516]
16. ARHGAP19: Thr404 [PhosphoSite]; Thr476 [PhosphoSite]
17. ARHGEF2: Ser960 [PhosphoSite, SIGNOR; PMID 17488622]
18. ATAD5: Ser653 [PhosphoSite, SIGNOR; PMID 31875566]
19. ATG13: Ser44 [PhosphoSite]; Ser224 [PhosphoSite]; Thr332 [PhosphoSite]; Thr342 [PhosphoSite]
20. ATR: Ser428 [PhosphoSite, REACH, Sparser; PMID 26387736]
21. BAD: Ser91 [KEA, PhosphoSite, REACH, RLIMS-P, SIGNOR, Sparser; PMID 15907327, 12049737, 12965220, 16009721, 16166315, 16403219, 17498878, 18071308, 19124971, 21858202, 24677263, 25618528, 26287183, 32486408, 33889009]
22. BAG3: Ser284 [PhosphoSite]; Thr285 [PhosphoSite, REACH, Sparser]; Ser289 [PhosphoSite]; Ser291 [PhosphoSite]
23. BARD1: Ser148 [HPRD, PhosphoSite, phosphoELM]; Ser251 [HPRD, PhosphoSite]; Ser288 [PhosphoSite]; Thr299 [HPRD, PhosphoSite]
24. BCL2: Thr56 [HPRD, PhosphoSite, SIGNOR, Sparser, phosphoELM; PMID 10766756, 23638364]; Thr69 [PhosphoSite, REACH, Sparser; PMID 24097825]; Ser87 [PhosphoSite, REACH, Sparser; PMID 24097825]
25. BCL2L1: Ser62 [PhosphoSite, Sparser, dbPTM; PMID 31936510, 19917720]
26. BCL2L11: Ser44 [PhosphoSite]; Ser104 [SIGNOR; PMID 22071694]
27. BCL9: Thr172 [PhosphoSite]
28. BIRC5: Thr34 [HPRD, KEA, PhosphoSite, REACH, SIGNOR, Sparser, dbPTM, phosphoELM; PMID 11069302, 11861764, 16565220, 18691976, 20068231, 12220508, 17454637, 18676872, 18931693, 18936249, 20427271, 20462440, 21765467, 23433354, 24281185, 26918045, 28392503, 28536639, 29290980, 29371939, 29483219, 31929540]
29. BLM: Ser714 [PhosphoSite, REACH, Sparser; PMID 20719863, 25150915]; Thr766 [PhosphoSite, Sparser; PMID 20719863]
30. BORA: Ser41 [PhosphoSite]; Ser112 [PhosphoSite]; Ser137 [PhosphoSite]; Ser252 [PhosphoSite, REACH, Sparser; PMID 26779436, 34759346]
31. BRCA1: Ser114 [PhosphoSite, Sparser; PMID 32669350]; Ser1189 [HPRD, PhosphoSite, REACH, SIGNOR, phosphoELM; PMID 10550055, 19683496, 26745677]; Ser1191 [HPRD, PhosphoSite, REACH, RLIMS-P, SIGNOR; PMID 19683496, 21706030, 26745677]; Ser1497 [KEA, PhosphoSite, REACH, RLIMS-P, SIGNOR, Sparser; PMID 17570479, 10550055, 19683496, 21706030, 26719576, 26745677]; Ser1518 [HPRD, PhosphoSite, phosphoELM]
32. BRCA2: Ser3291 [PhosphoSite, REACH, RLIMS-P, Sparser, dbPTM; PMID 25218637, 26295265, 15800615]
33. BUB1: Ser593 [HPRD, KEA, PhosphoSite, REACH, Sparser, phosphoELM; PMID 16760428, 23637705]; Thr609 [HPRD, KEA, PhosphoSite, REACH, RLIMS-P, SIGNOR, Sparser, dbPTM; PMID 16760428, 20633640, 23637705, 26912231, 29971233, 33248027, 33280275]
34. BUB1B: Ser543 [HPRD, PhosphoSite, phosphoELM]; Thr620 [REACH, SIGNOR, Sparser; PMID 17785528, 20633640, 23637705, 29971233, 33248027]; Ser670 [HPRD, PhosphoSite, REACH, RLIMS-P, Sparser, phosphoELM; PMID 23345399, 26259146, 29971233, 30100357]; Ser1043 [HPRD, PhosphoSite, phosphoELM]
35. CALD1: Thr377 [KEA; PMID 12613668]; Thr383 [KEA; PMID 12613668]; Thr403 [KEA; PMID 12613668]; Thr409 [KEA; PMID 12613668]; Ser463 [HPRD, KEA; PMID 12613668, 17924679, 18669648, 19413330, 19415658, 19664995, 20068231]; Ser469 [HPRD, KEA; PMID 12613668, 17924679, 18669648, 19413330, 19415658, 19664995, 20068231]; Thr469 [HPRD, KEA; PMID 12613668, 17924679, 18669648, 19413330, 19415658, 19664995, 20068231]; Thr475 [HPRD, KEA; PMID 12613668, 17924679, 18669648, 19413330, 19415658, 19664995, 20068231]; Ser483 [KEA; PMID 12613668]; Ser489 [HPRD, KEA; PMID 12613668, 17924679, 18669648, 19413330, 19415658, 19664995, 20068231]; Ser494 [HPRD; PMID 12613668, 17924679, 18669648, 19413330, 19415658, 19664995, 20068231]; Thr495 [HPRD, KEA; PMID 12613668, 17924679, 18669648, 19413330, 19415658, 19664995, 20068231]; Ser495 [KEA; PMID 12613668]; Ser498 [HPRD, KEA; PMID 12613668, 17287340, 18669648, 19651622, 20068231, 1601129]; Thr500 [HPRD; PMID 12613668, 17924679, 18669648, 19413330, 19415658, 19664995, 20068231]; Thr501 [KEA; PMID 12613668]; Ser504 [HPRD, KEA; PMID 12613668, 17287340, 18669648, 19651622, 20068231, 1601129]; Ser509 [KEA; PMID 12613668]; Ser515 [KEA; PMID 12613668]; Ser524 [HPRD, KEA; PMID 12613668, 17287340, 18669648, 19651622, 20068231, 1601129]; Ser529 [HPRD; PMID 12613668, 17287340, 18669648, 19651622, 20068231]; Ser530 [KEA; PMID 12613668, 1601129]; Thr638 [HPRD, KEA, phosphoELM; PMID 12613668]; Ser724 [HPRD, KEA, PhosphoSite, phosphoELM; PMID 12613668, 17924679, 18669648, 19413330, 19415658, 19664995, 20068231]; Thr730 [HPRD, KEA, PhosphoSite, phosphoELM; PMID 12613668, 17924679, 18669648, 19413330, 19415658, 19664995, 20068231, 17570479]; Ser744 [HPRD, KEA, PhosphoSite, phosphoELM; PMID 12613668]; Ser759 [HPRD, KEA, PhosphoSite, phosphoELM; PMID 12613668, 17287340, 18669648, 19651622, 20068231, 1601129, 17570479]
36. CANX: Ser583 [HPRD, KEA, PhosphoSite, phosphoELM; PMID 17570479]
37. CARHSP1: Thr23 [HPRD, PhosphoSite]
38. CASP8: Ser387 [PhosphoSite, SIGNOR, dbPTM; PMID 20937773]; Ser446 [PhosphoSite]
39. CASP9: Thr125 [HPRD, KEA, PhosphoSite, REACH, SIGNOR, Sparser, phosphoELM; PMID 12792650, 17466630, 16287866, 29416675, 29844931]
40. CC2D1A: Ser208 [SIGNOR, dbPTM; PMID 20171170, 16964243, 18220336, 19413330]
41. CCNB1: Ser126 [HPRD, PhosphoSite, REACH, dbPTM, phosphoELM; PMID 18347064, 12447691, 12524548]; Ser128 [HPRD, PhosphoSite, phosphoELM]
42. CCNE1: Ser399 [PhosphoSite]
43. CDC14A: Ser411 [PhosphoSite, REACH, Sparser; PMID 30089874]; Ser453 [PhosphoSite, REACH, Sparser; PMID 30089874]; Ser549 [PhosphoSite, REACH, SIGNOR, Sparser; PMID 30089874]
44. CDC16: Ser112 [PhosphoSite, phosphoELM]; Ser559 [KEA; PMID 14657031, 16565220]; Ser560 [HPRD, KEA, PhosphoSite, SIGNOR, phosphoELM; PMID 14657031, 16964243]; Thr580 [KEA; PMID 14657031, 16565220]; Thr581 [HPRD, KEA, PhosphoSite, phosphoELM; PMID 14657031, 16964243]
45. CDC23: Thr562 [HPRD, PhosphoSite, phosphoELM]; Thr565 [HPRD, PhosphoSite, SIGNOR, phosphoELM; PMID 14657031]; Thr582 [HPRD, PhosphoSite, phosphoELM]
46. CDC25A: Ser18 [HPRD, KEA, PhosphoSite, REACH, RLIMS-P, SIGNOR, Sparser, phosphoELM; PMID 12411508, 17570479, 18167338, 18927152, 22263797, 27038604, 34363019]; Ser116 [HPRD, KEA, PhosphoSite, REACH, SIGNOR, Sparser, phosphoELM; PMID 12411508, 19413330, 18927152, 22263797, 27038604]; Ser283 [PhosphoSite, REACH; PMID 27580187, 34363019]
47. CDC25B: Ser50 [PhosphoSite, RLIMS-P; PMID 21640712]; Ser146 [KEA, PhosphoSite; PMID 12107172]; Ser160 [HPRD, KEA, PhosphoSite, SIGNOR, phosphoELM; PMID 12107172, 17570479]; Ser307 [PhosphoSite]; Ser321 [HPRD, KEA, PhosphoSite, RLIMS-P, SIGNOR; PMID 12766774, 20801879]
48. CDC25C: Thr48 [HPRD, KEA, PhosphoSite, SIGNOR, phosphoELM; PMID 18669648, 8119945, 10037602, 10864927]; Thr67 [HPRD, KEA, PhosphoSite, SIGNOR, phosphoELM; PMID 18669648, 20068231, 8119945, 10037602, 10864927]; Ser122 [HPRD, KEA, PhosphoSite, SIGNOR, phosphoELM; PMID 8119945, 10864927]; Thr130 [HPRD, KEA, PhosphoSite, SIGNOR, phosphoELM; PMID 8119945, 10864927]; Ser168 [HPRD, KEA, PhosphoSite, SIGNOR, phosphoELM; PMID 16964243, 18212344, 18691976, 8119945, 12742231, 10037602]; Ser214 [HPRD, KEA, PhosphoSite, REACH, RLIMS-P, SIGNOR, Sparser, phosphoELM; PMID 8119945, 12766774, 10037602, 10864927, 16682204, 16697662, 28396830, 29915393]
49. CDC27: Thr205 [HPRD, KEA, PhosphoSite, phosphoELM; PMID 14657031]; Thr209 [PhosphoSite, phosphoELM]; Ser222 [KEA, PhosphoSite, phosphoELM; PMID 14657031]; Thr289 [KEA, PhosphoSite, phosphoELM; PMID 14657031]; Ser312 [KEA, PhosphoSite, phosphoELM; PMID 14657031]; Thr329 [KEA, PhosphoSite; PMID 14657031]; Thr335 [PhosphoSite, phosphoELM]; Thr343 [KEA, PhosphoSite; PMID 14657031, 17570479]; Thr349 [PhosphoSite, phosphoELM]; Ser364 [KEA; PMID 14657031]; Thr366 [KEA; PMID 14657031]; Ser370 [HPRD, PhosphoSite, phosphoELM]; Ser426 [KEA, PhosphoSite, SIGNOR; PMID 14657031]; Thr430 [PhosphoSite]; Ser432 [HPRD, PhosphoSite, phosphoELM]; Ser434 [PhosphoSite]; Ser435 [KEA, PhosphoSite; PMID 14657031, 16565220]; Thr436 [HPRD, PhosphoSite, phosphoELM]; Ser440 [HPRD, PhosphoSite, phosphoELM]; Ser441 [HPRD, PhosphoSite, phosphoELM]; Thr446 [KEA, PhosphoSite, SIGNOR; PMID 14657031]; Thr452 [HPRD, PhosphoSite, phosphoELM]
50. CDC7: Thr376 [HPRD, KEA, PhosphoSite, SIGNOR; PMID 10846177]
51. CDCA2: Thr412 [PhosphoSite]
52. CDCA5: Ser21 [HPRD, PhosphoSite, Sparser, phosphoELM; PMID 32759885]; Ser33 [PhosphoSite, SIGNOR; PMID 23901111]; Thr48 [PhosphoSite]; Ser75 [HPRD, PhosphoSite, phosphoELM]; Ser79 [PhosphoSite]; Ser83 [PhosphoSite, SIGNOR; PMID 23901111]; Thr111 [PhosphoSite]; Thr115 [PhosphoSite]; Ser126 [PhosphoSite, SIGNOR; PMID 23901111]; Ser139 [PhosphoSite, SIGNOR; PMID 23901111]; Thr151 [PhosphoSite, SIGNOR; PMID 23901111]; Thr159 [PhosphoSite, Sparser, phosphoELM; PMID 32759885]; Ser164 [PhosphoSite, SIGNOR; PMID 23901111]; Ser181 [PhosphoSite]; Ser209 [PhosphoSite]
53. CDCA8: Ser219 [PhosphoSite]
54. CDK1: Tyr19 [HPRD, KEA, PhosphoSite, phosphoELM; PMID 15592455, 16497976, 17016520, 18691976, 19413330, 19901323, 20068231, 17192257]
55. CDK16: Ser169 [HPRD, PhosphoSite, phosphoELM]
56. CDK7: Ser164 [HPRD, KEA, PhosphoSite, dbPTM, phosphoELM; PMID 11113184, 18669648, 18691976, 19651622, 20068231, 9725911, 17192257, 9832506]; Thr170 [HPRD, KEA, PhosphoSite, Sparser, phosphoELM; PMID 11113184, 18212344, 18669648, 18691976, 18767875, 19651622, 19664995, 20068231, 20166139, 9725911]
57. CDKN1A: Ser130 [PhosphoSite, REACH, RLIMS-P; PMID 27384476]
58. CDKN1B: Thr187 [PhosphoSite, REACH, RLIMS-P, SIGNOR, Sparser; PMID 10931950, 16492801, 21490307, 23455152, 25032860, 31822694]
59. CDKN2D: Ser76 [PhosphoSite]
60. CDT1: Thr402 [PhosphoSite]; Thr406 [PhosphoSite]; Ser411 [PhosphoSite]
61. CENPA: Ser68 [PhosphoSite, REACH, SIGNOR, Sparser; PMID 25556658, 29621654, 34758320]
62. CENPC: Thr734 [PhosphoSite]
63. CEP55: Ser425 [HPRD, KEA, PhosphoSite, REACH, SIGNOR, Sparser, dbPTM, phosphoELM; PMID 16198290, 16964243, 18669648, 18691976, 19413330, 19415658, 20068231, 17081983, 29743530, 31605944]; Ser428 [HPRD, KEA, PhosphoSite, REACH, SIGNOR, Sparser, dbPTM, phosphoELM; PMID 16198290, 18452278, 18669648, 18691976, 18767875, 19413330, 19415658, 19664994, 19691289, 20068231, 17081983, 29743530, 31605944]
64. CGAS: Ser305 [PhosphoSite, REACH, SIGNOR, Sparser; PMID 32351706, 33105828, 33907180]
65. CHEK1: Ser286 [HPRD, PhosphoSite, REACH, RLIMS-P, SIGNOR, Sparser, phosphoELM; PMID 19837665, 20798862, 21765472, 21907702, 24242917, 24747134, 29092815, 32393310]; Ser301 [HPRD, KEA, PhosphoSite, REACH, RLIMS-P, SIGNOR, Sparser, phosphoELM; PMID 16629900, 18691976, 18983824, 20798862, 21765472, 21907702, 22686412, 24242917, 24747134, 29092815, 32393310]
66. CHMP7: Ser3 [PhosphoSite, REACH; PMID 34286694]; Ser441 [PhosphoSite, REACH, SIGNOR; PMID 34286694]
67. CKAP2: Thr623 [PhosphoSite, RLIMS-P, SIGNOR, phosphoELM; PMID 19369249]
68. CLASP2: Ser507 [PhosphoSite]; Ser541 [PhosphoSite]; Ser741 [PhosphoSite]; Ser775 [PhosphoSite]; Ser1012 [PhosphoSite]; Ser1013 [PhosphoSite]; Ser1029 [PhosphoSite]; Ser1234 [REACH, SIGNOR, Sparser; PMID 23045552, 33280275]
69. CLIP1: Thr287 [REACH, SIGNOR; PMID 23661607, 26899266, 19687009]
70. CREM: Ser87 [HPRD, KEA, PhosphoSite; PMID 8404858]; Ser110 [HPRD, KEA; PMID 8404858]; Ser120 [HPRD; PMID 8404858]; Ser271 [PhosphoSite]; Ser277 [PhosphoSite]
71. CSNK2A1: Thr208 [KEA; PMID 7592773, 96029687]; Thr224 [HPRD, KEA; PMID 18691976, 20068231, 7592773, 96029687]; Ser226 [HPRD, KEA; PMID 18691976, 20068231, 7592773, 96029687]; Ser234 [HPRD, KEA; PMID 18691976, 20068231, 7592773, 96029687]; Thr344 [HPRD, KEA, PhosphoSite, SIGNOR, dbPTM, phosphoELM; PMID 7592773, 96029687]; Thr360 [HPRD, KEA, PhosphoSite, SIGNOR, dbPTM, phosphoELM; PMID 18691976, 20068231, 7592773, 96029687, 19941816]; Ser362 [HPRD, KEA, PhosphoSite, SIGNOR, dbPTM, phosphoELM; PMID 18691976, 20068231, 7592773, 96029687, 19941816]; Ser370 [HPRD, KEA, PhosphoSite, SIGNOR, dbPTM, phosphoELM; PMID 18691976, 20068231, 7592773, 96029687]
72. CSNK2B: Ser209 [HPRD, KEA, PhosphoSite, SIGNOR, phosphoELM; PMID 18669648, 18691976, 19007248, 20068231, 20230923, 7578274, 12551973, 17081983, 17570479, 1939094]
73. CTTN: Ser368 [HPRD, PhosphoSite, phosphoELM]; Ser405 [KEA, PhosphoSite; PMID 17570479]
74. CUEDC2: Ser110 [PhosphoSite]
75. CUX1: Ser1237 [HPRD, KEA, RLIMS-P, SIGNOR, phosphoELM; PMID 11584018, 17570479, 16081423]; Ser1248 [HPRD, PhosphoSite, phosphoELM]; Ser1270 [HPRD, KEA, SIGNOR, phosphoELM; PMID 11584018]; Ser1281 [HPRD, PhosphoSite, phosphoELM]
76. DAB1: Ser491 [HPRD, KEA, PhosphoSite, phosphoELM; PMID 17570479]; Ser515 [HPRD, phosphoELM]
77. DCTN1: Ser212 [PhosphoSite, phosphoELM]
78. DCTN6: Thr186 [PhosphoSite, SIGNOR; PMID 23455152]
79. DDHD1: Ser8 [PhosphoSite]; Ser11 [PhosphoSite]; Ser727 [PhosphoSite]
80. DDX3X: Thr204 [HPRD, KEA, PhosphoSite, RLIMS-P, SIGNOR, phosphoELM; PMID 16280325, 17379183]; Thr323 [HPRD, KEA, PhosphoSite, SIGNOR, phosphoELM; PMID 16280325]
81. DEPDC1: Ser110 [PhosphoSite, REACH, Sparser; PMID 28602627]
82. DES: Ser31 [SIGNOR, Sparser; PMID 27565725, 32042098]
83. DIAPH1: Thr768 [PhosphoSite]
84. DISC1: Ser713 [PhosphoSite]
85. DLG1: Ser158 [HPRD, PhosphoSite, REACH, SIGNOR, Sparser; PMID 19066288]; Ser443 [PhosphoSite, REACH, RLIMS-P, SIGNOR, Sparser; PMID 19066288]
86. DLGAP5: Ser67 [dbPTM; PMID 15145941]; Thr329 [HPRD, PhosphoSite, dbPTM, phosphoELM; PMID 15145941, 18669648]; Thr401 [dbPTM; PMID 15145941]; Thr402 [dbPTM; PMID 15145941]; Ser618 [HPRD, PhosphoSite, dbPTM, phosphoELM; PMID 15145941, 18669648, 19007248]; Thr639 [HPRD, PhosphoSite, dbPTM, phosphoELM; PMID 15145941, 16964243, 18669648]; Ser642 [dbPTM; PMID 15145941, 16964243, 18669648]; Thr759 [dbPTM; PMID 15145941]; Ser839 [PhosphoSite]
87. DNM1L: Ser585 [SIGNOR; PMID 17301055]; Ser616 [HPRD, PhosphoSite, REACH, SIGNOR, Sparser, dbPTM, phosphoELM; PMID 20463395, 21029309, 21403911, 21724752, 22511751, 23325082, 25012575, 25672499, 26352374, 26708942, 27030341, 28329914, 28648983, 29348461, 29397067, 29438347, 30030364, 30153426, 31228566, 32042098, 32435516, 33152171, 33457401, 33608250, 34204285, 17924679, 18088087, 18187866, 18669648, 18838687, 19413330, 19690332]
88. DNM2: Ser764 [HPRD, PhosphoSite, REACH, RLIMS-P, phosphoELM; PMID 21195118, 27725702]; Thr766 [HPRD, PhosphoSite, phosphoELM]
89. DNMT1: Ser154 [PhosphoSite, REACH, SIGNOR, Sparser; PMID 21565170, 27220480]
90. DSN1: Ser331 [PhosphoSite]
91. DTL: Thr464 [PhosphoSite]
92. DUT: Ser11 [HPRD, KEA, PhosphoSite, SIGNOR; PMID 18212344, 19415658, 19651622, 19664995, 20068231, 8631817]; Ser99 [HPRD, KEA, PhosphoSite, SIGNOR, phosphoELM; PMID 8631817, 18212344, 19415658, 19651622, 19664995, 20068231]
93. E2F1: Ser332 [HPRD, KEA, PhosphoSite, SIGNOR, phosphoELM; PMID 8087847, 17570479]; Ser337 [HPRD, KEA, PhosphoSite, SIGNOR, phosphoELM; PMID 8087847]
94. ECT2: Thr342 [KEA, phosphoELM; PMID 16170345]; Thr373 [HPRD, PhosphoSite, SIGNOR, dbPTM, phosphoELM; PMID 16170345, 18669648]; Thr413 [KEA, phosphoELM; PMID 16247472]; Thr444 [PhosphoSite, SIGNOR, dbPTM, phosphoELM; PMID 16247472]; Thr815 [HPRD, KEA, phosphoELM; PMID 16247472, 18669648]; Thr846 [HPRD, PhosphoSite, SIGNOR, dbPTM, phosphoELM; PMID 16247472, 18669648]
95. EEF1D: Ser133 [HPRD, KEA, PhosphoSite, REACH, SIGNOR; PMID 12551973, 17287340, 17924679, 18212344, 18452278, 18669648, 18691976, 18767875, 19413330, 19415658, 19651622, 19664995, 19691289, 20068230, 20068231, 20166139, 17081983]; Ser499 [HPRD, KEA, PhosphoSite, phosphoELM; PMID 12551973, 17287340, 17924679, 18212344, 18452278, 18669648, 18691976, 18767875, 19413330, 19415658, 19651622, 19664995, 19691289, 20068230, 20068231, 20166139, 17081983]
96. EEF2: Ser595 [PhosphoSite, REACH; PMID 30218597]
97. EEF2K: Ser359 [PhosphoSite, REACH, SIGNOR, Sparser, dbPTM; PMID 18337751, 20012461, 11500363]
98. EFHD2: Ser74 [HPRD, PhosphoSite, phosphoELM]
99. EGFR: Ser1026 [HPRD, KEA, PhosphoSite, REACH, SIGNOR, phosphoELM; PMID 15302935, 15901825, 8360196, 28150246]
100. EIF4A3: Thr163 [PhosphoSite, REACH, Sparser; PMID 33008628]
101. EIF4EBP1: Thr70 [HPRD, PhosphoSite, REACH, SIGNOR, Sparser, phosphoELM; PMID 11553333, 29411912, 29610153, 30931929, 32605021]; Ser83 [PhosphoSite, REACH, RLIMS-P, Sparser; PMID 27402756, 29610153, 30931929, 31201269]
102. EIF4G1: Ser1231 [PhosphoSite, REACH, RLIMS-P; PMID 24248602]
103. EIF4G2: Thr508 [PhosphoSite, SIGNOR; PMID 29530922]
104. ELAVL1: Ser202 [HPRD, PhosphoSite, REACH, RLIMS-P, SIGNOR, Sparser, phosphoELM; PMID 18927508, 18948743, 20798862, 21935886, 22936947, 23837869, 25841271, 26821046, 27303922, 27307117, 27679857, 27932253, 28272405, 29563610, 30154469, 31970930]
105. EML3: Thr881 [PhosphoSite, REACH; PMID 30723163]
106. EP300: Ser1038 [PhosphoSite, REACH, RLIMS-P, SIGNOR, Sparser; PMID 24530506, 27220480]; Ser2039 [PhosphoSite, REACH, SIGNOR, Sparser; PMID 24530506, 27220480]
107. EPB41: Thr60 [PhosphoSite, REACH, Sparser, dbPTM; PMID 15525677, 2171679]; Ser679 [PhosphoSite]; Ser712 [HPRD, PhosphoSite, REACH, Sparser, dbPTM, phosphoELM; PMID 15525677, 18220336, 18669648, 2171679]
108. EPN1: Ser357 [KEA, phosphoELM; PMID 10764745, 17570479]; Ser468 [HPRD, PhosphoSite, phosphoELM]
109. ERCC6L: Thr1063 [PhosphoSite, SIGNOR; PMID 17218258]
110. ESPL1: Ser1126 [HPRD, KEA, PhosphoSite, REACH, SIGNOR, Sparser, phosphoELM; PMID 11747808, 22870341, 25921067, 34290405]